Left side:
- eicosanoyl-CoA [icosanoyl-CoA(4−)]: CHEBI:57380; formula C41H70N7O17P3S, charge -4; SMILES CCCCCCCCCCCCCCCCCCCC(=O)SCCNC(=O)CCNC(=O)[C@H](O)C(C)(C)COP(=O)([O-])OP(=O)([O-])OC[C@H]1O[C@@H](n2cnc3c(N)ncnc32)[C@H](O)[C@@H]1OP(=O)([O-])[O-]
- (R)-carnitine: CHEBI:16347; formula C7H15NO3, charge 0; SMILES C[N+](C)(C)C[C@H](O)CC(=O)[O-]
Right side:
- O-eicosanoyl-(R)-carnitine [(R)-icosanoylcarnitine]: CHEBI:84645; formula C27H53NO4, charge 0; SMILES CCCCCCCCCCCCCCCCCCCC(=O)O[C@H](CC(=O)[O-])C[N+](C)(C)C
- CoA [coenzyme A(4−)]: CHEBI:57287; formula C21H32N7O16P3S, charge -4; SMILES CC(C)(COP(=O)([O-])OP(=O)([O-])OC[C@H]1O[C@@H](n2cnc3c(N)ncnc32)[C@H](O)[C@@H]1OP(=O)([O-])[O-])[C@@H](O)C(=O)NCCC(=O)NCCS
Reaction SMILES (left to right): CCCCCCCCCCCCCCCCCCCC(=O)SCCNC(=O)CCNC(=O)[C@H](O)C(C)(C)COP(=O)([O-])OP(=O)([O-])OC[C@H]1O[C@@H](N2C=NC3=C2N=CN=C3N)[C@H](O)[C@@H]1OP(=O)([O-])[O-].C[N+](C)(C)C[C@H](O)CC(=O)[O-]>>CCCCCCCCCCCCCCCCCCCC(=O)O[C@H](CC(=O)[O-])C[N+](C)(C)C.CC(C)(COP(=O)([O-])OP(=O)([O-])OC[C@H]1O[C@@H](N2C=NC3=C2N=CN=C3N)[C@H](O)[C@@H]1OP(=O)([O-])[O-])[C@@H](O)C(=O)NCCC(=O)NCCS
Status: approved, chemically balanced.

Enzymes curated in Swiss-Prot (8 proteins, 8 organisms):
- Homo sapiens (Human): CPT2, Carnitine O-palmitoyltransferase 2, mitochondrial (P23786; experimental; PMID:20538056)
- Bos taurus (Bovine): CPT2, Carnitine O-palmitoyltransferase 2, mitochondrial (Q2KJB7; by similarity)
- Danio rerio (Zebrafish) (Brachydanio rerio): cpt2, Carnitine O-palmitoyltransferase 2, mitochondrial (Q5U3U3; by similarity)
- Macaca fascicularis (Crab-eating macaque) (Cynomolgus monkey): CPT2, Carnitine O-palmitoyltransferase 2, mitochondrial (Q60HG9; by similarity)
- Mus musculus (Mouse): Cpt2, Carnitine O-palmitoyltransferase 2, mitochondrial (P52825; by similarity)
- Rattus norvegicus (Rat): Cpt2, Carnitine O-palmitoyltransferase 2, mitochondrial (P18886; by similarity)
- Xenopus laevis (African clawed frog): cpt2, Carnitine O-palmitoyltransferase 2, mitochondrial (Q7ZXE1; by similarity)
- Xenopus tropicalis (Western clawed frog) (Silurana tropicalis): cpt2, Carnitine O-palmitoyltransferase 2, mitochondrial (Q6P4X5; by similarity)

Literature: PMID:20538056

These participants make up RHEA:44844: eicosanoyl-CoA + (R)-carnitine = O-eicosanoyl-(R)-carnitine + CoA
